MNXR135541: polyribonucleotide:phosphate nucleotidyltransferase

Reaction: NDP (MNXM735704) = phosphate (MNXM9)
Not balanced or not checked.
Compounds:
- NDP (MNXM735704; seedM:cpd00354), C5H9O10P2*, charge -2, SMILES [*][C@@H]1O[C@H](COP(=O)([O-])OP(=O)([O-])O)[C@@H](O)[C@H]1O
- phosphate (MNXM9; chebi:43474), HO4P, charge -2, SMILES [H]OP(=O)([O-])[O-]
EC numbers: 2.7.7.8 (polyribonucleotide nucleotidyltransferase)

The same reaction in each source database:
- ModelSEED rxn07227 (polyribonucleotide:phosphate nucleotidyltransferase; R07282; tRNA:phosphate nucleotidyltransferase): Phosphate = NDP
